Pathway: CMP-3-deoxy-D-manno-octulosonate biosynthesis
Organism: Pectobacterium atrosepticum (strain SCRI 1043 / ATCC BAA-672) (Erwinia carotovora subsp. atroseptica)

Class: Nucleotide-sugar biosynthesis

Sub-pathway: CMP-3-deoxy-D-manno-octulosonate from 3-deoxy-D-manno-octulosonate and CTP
Step 1 of 1: 3-deoxy-manno-octulosonate cytidylyltransferase, gene kdsB (ECA2554), UniProt Q6D440, EC 2.7.7.38
  3-deoxy-alpha-D-manno-oct-2-ulosonate + CTP = CMP-3-deoxy-beta-D-manno-octulosonate + diphosphate [RHEA:23448]
  Location: Cytoplasm
  Evidence for the pathway: by sequence model
